Pathway figure: Left: the EGFR pathway; Right: inhibition of the EGFR pathway by the EGFR monoclonal antibodies
Paper: KRAS mutation testing in the treatment of metastatic colorectal cancer with anti-EGFR therapies. D. Soulières, et al. Curr Oncol. 2010 Jul;17(Suppl 1):S31-S40. PMC2901795, F1
Possible Homo sapiens genes, matched automatically to the figure's text: TGFA, EGF, EGFR, KRAS
